Organism: Homo sapiens
Location: Cytoplasm
General function: Involved in actin binding
Specific function: Binds to disheveled (Dvl) and Rho, and mediates Wnt- induced Dvl-Rho complex formation. May play a role as a scaffolding protein to recruit Rho-GDP and Rho-GEF, thereby enhancing Rho-GTP formation. Can direct nucleation and elongation of new actin filaments
Domains: Drf_FH3 (PF06367), Drf_GBD (PF06371), FH2 (PF02181)

Associated metabolites:
Guanosine triphosphate

Gene Ontology:
Function: rho gtpase binding; binding; ras gtpase binding; small gtpase binding; gtpase binding; enzyme binding; actin binding; cytoskeletal protein binding; protein binding
Process: cellular process; cellular component organization at cellular level; organelle organization; actin cytoskeleton organization; cytoskeleton organization; cellular component organization; cellular component organization or biogenesis

References:
PMID 14702039, PMID 15489334, PMID 12508121, PMID 9734811, PMID 16630611, PMID 11779461, PMID 17482208

Protein: Disheveled-associated activator of morphogenesis 1 (gene DAAM1, UniProt Q9Y4D1, HMDBP08342, locus 14q23.1)